Organism: Rattus norvegicus
Source: CORUM 5.0

Subunits:
- Apba1
- Cask
- Gria2
- Grip1

Complex: Cask-Grip1-Gria2-Mint1 complex